Adenosine deaminase (add, b1623, UniProt P22333); also called Adenosine aminohydrolase

Organism: Escherichia coli K-12 MG1655
EC: 3.5.4.4
Location: Cytoplasmic
General function: Involved in deaminase activity
Specific function: Adenosine + H(2)O = inosine + NH(3)

Reactions
Water + Adenosine => Ammonia + Inosine (R01560; PMID 22102590)

Metabolites
Adenosine; Ammonia; Ammonium; Deoxyadenosine; Deoxyinosine; Hydrogen ion; Inosine; Water

Gene Ontology
Function: adenosine deaminase activity; catalytic activity; deaminase activity; hydrolase activity; hydrolase activity, acting on carbon-nitrogen (but not peptide) bonds; hydrolase activity, acting on carbon-nitrogen (but not peptide) bonds, in cyclic amidines
Process: cellular nitrogen compound metabolic process; metabolic process; nitrogen compound metabolic process; nucleobase, nucleoside and nucleotide metabolic process; nucleobase, nucleoside, nucleotide and nucleic acid metabolic process; nucleoside phosphate metabolic process; nucleotide metabolic process; purine nucleoside monophosphate biosynthetic process; purine nucleotide biosynthetic process; purine nucleotide metabolic process; purine ribonucleoside monophosphate biosynthetic process

References
PMID 9097039, PMID 9278503, PMID 1998686, PMID 16738553